EC 1.1.1.142: D-pinitol dehydrogenase

Class: Oxidoreductases (EC 1.-.-.-) > Acting on the CH-OH group of donors (EC 1.1.-.-) > With NAD(+) or NADP(+) as acceptor (EC 1.1.1.-)
Reaction catalysed:
- 5D-5-O-methyl-chiro-inositol + NADP(+) = 2D-5-O-methyl-2,3,5/4,6-pentahydroxycyclohexanone + NADPH + H(+)
Rhea reactions: 5D-5-O-methyl-chiro-inositol + NADP(+) = 2D-5-O-methyl-2,3,5/4,6-pentahydroxycyclohexanone + NADPH + H(+) (RHEA:20437)
